# Gjc3
Organism: Mus musculus
Protein name: Gap junction gamma-3 protein

Receptors in cell-cell communication lists:
Gjc3 (Gap junction gamma-3 protein): listed by Baccin 2020, NeuronChatDB; Gap-junction-protein; membrane ligand; curators' verdict: correct; PMID 12126230